Text mining of the figure suggests these Homo sapiens genes: WNT9B, WNT9A, WNT7B, WNT7A, WNT11, WNT16, WNT10A, WNT8A, WNT2B, WNT10B, CTNNB1, WNT5B, WNT8B, WNT3A, WNT2, WNT6, WNT4, WNT1, WNT3, WNT5A

Caption: Starvation, withdrawal of growth factors and other cellular stresses can lead to the induction of autophagy. have now demonstrated that autophagy leads to the down-regulation of the Wnt signaling pathway via degradation of Dvl2. This mode of crosstalk may be one mechanism for autophagy's role in tumor suppression.
Paper: Autophagy gets in on the regulatory act. Steven K. Backues, et al. J Mol Cell Biol. 2011 Apr;3(2):76-77. PMC3279045, F1
Pathway figure: Starvation, withdrawal of growth factors and other cellular stresses can lead to the induction of autophagy
